A KEGG ortholog group

[Pathways]
- Biosynthesis of various siderophores (map00975)
- Metabolic pathways (map01100)
- Biosynthesis of secondary metabolites (map01110)

[Modules]
- Petrobactin biosynthesis, spermidine => petrobactin (M01060)

[Functional classification]
- KEGG Orthology (KO) > Brite Hierarchies > Protein families: metabolism > Polyketide biosynthesis proteins
- Polyketide biosynthesis proteins > Nonribosomal peptide synthetase (NRPS) > Nonlinear NRPS > Petrobacin synthetase

The ortholog described above: aryl carrier protein AsbD
KEGG ortholog K24111
Symbol: asbD

[Cross-references]
- COG: COG0236

[References]
- Pfleger BF et al. Characterization and analysis of early enzymes for petrobactin biosynthesis in Bacillus anthracis. Biochemistry 46:4147-57 (2007) PMID:17346033
